CDKN1A (cyclin dependent kinase inhibitor 1A)
Homo sapiens, CollecTRI2

Regulator class: other regulator or complex
Content: signed links from curated resources and from text mining of abstracts (ExTRI2); counts in brackets are statements of an increase or a decrease

Repressed targets (3):
- CDC25A (cell division cycle 25A): TFactS; PMID 16923815
- DNMT1 (DNA methyltransferase 1): TFactS; PMID 19275888
- MYC (MYC proto-oncogene, bHLH transcription factor): TFactS; PMID 16923815
